Structure and character analysis of cotton response regulator genes family reveals that GhRR7 responses to draught stress
Structure and character analysis of cotton response regulator genes family reveals that GhRR7 responses to draught stress. Lanjie Zhao, et al. Biol Res. 2022;55:27. PMC9380331, F7

Interaction network of RR proteins. A Interaction network of RR proteins families. The red letters represent RR proteins signaling pathway. B Interaction network of GhRRs proteins with other proteins. The black and red letters represent AtRR proteins and cotton RR proteins, respectively. C Interaction network of GhRR7 proteins with other proteins. The black and red letters represent AtRR proteins and GhRR7 proteins, respectively. D Interaction network of GhRR41 and GhRR26 proteins with other proteins. The black letters represent AtRR proteins, red letters represent GhRR41 and GhRR26 proteins, respectively. E Interaction network of GhRR28 proteins with other proteins. The black and red letters represent AtRR proteins and GhRR28 proteins, respectively

Text mining of the figure suggests these Homo sapiens genes: PRR3, COPE, CRY2, ELF3, PRR9, PRR12, ELF4, HK2, HK3
